Kinetic measurements of one enzymatic reaction
Arabidopsis thaliana: enzyme, UPS5 (Q93Z75). Source: Comparative studies on Ureide Permeases in Arabidopsis thaliana and analysis of two alternative splice variants of AtUPS5 (PMID 16738859).
  forward direction

Reaction: Allantoin <-> Allantoin (SABIO-RK)